Pathway figure: Molecular Mechanisms of Ferroptosis and Its Roles in Hematologic Malignancies
Paper: Molecular Mechanisms of Ferroptosis and Its Roles in Hematologic Malignancies. Yan Zhao, et al. Front Oncol. 2021;11:743006. PMC8582018, F2
Automatic matches of the figure's words to Homo sapiens gene names (unchecked): SLC7A11, GPX4, LOX, TP53, ALOX12
Automatic matches of the figure's words to Mus musculus gene names (unchecked): Slc7a11, Gpx4, Lox, Alox12, Em

Caption: The figure shows the agents or mechanisms that regulate ferroptosis in animal models or patients with hematological malignancies. (A) Treatment of ALL cells with HD, RSL3 and SMAC resulted in ferroptosis with increased lipid peroxidation levels, which was inhibited by antioxidants and DFO; (B) TYP treatment of AML cells could lead to ferroptosis in AML cells through activation of AMPK signaling, accompanied by ferritin degradation and ROS accumulation; APR-246 action on AML cells decreased cystine uptake, resulting in decreased GSH synthesis and lipid peroxidation in the cell membrane (this effect can be inhibited by iron chelators, lipophilic antioxidants and lipid peroxidation inhibitors); (C) Expression of SLC7A11 would definitely be down-regulated in CLL cells, and system Xc- transporting cystine capacity could be reduced, leading to increased intracellular ROS and promoting cellular ferroptosis; (D) MI-463 action on MLL led to the inhibition of tumor cell proliferation by ferroptosis of its cells, which could be reversed by the use of ferroptosis inhibitors. (E) Treatment of DLBCLs with RSL3, Erastin, and DMF resulted in ferroptosis of cells accompanied by increased lipid peroxidation levels, increased ROS, and decreased GSH levels, which was inhibited by antioxidants, DFO, and vitamin E; (F) Artesunate induced ferroptosis in Burkitt‘s lymphoma(BL) cells by activating the ATF4-CHOP-CHAC1 pathway and degrading GSH; (G) p53 inhibited system Xc- and promoted ferroptosis in Eμ-Myc lymphoma cells, while deletion of TP53 gene accelerated the formation of Eμ-Myc lymphoma model; (H) MM could generate lipid ROS through high levels of H2O2, a byproduct of antibody production, which reacted with excess iron in the Fenton reaction, thereby destroying the cell membrane and causing cell death.
